ITFG2: pathway-derived functional interactions
Reactome functional interaction network. Organism: Homo sapiens.

ITFG2 inhibits (-) [inhibition, same complex] CASTOR1, CASTOR2, SAMTOR, SESN1, SESN2.
ITFG2 is functionally linked, without direction, to [activation, inhibition] ATP6V0B, ATP6V0C, ATP6V0D1, ATP6V0D2, ATP6V0E1, ATP6V0E2, ATP6V1A, ATP6V1B1, ATP6V1B2, ATP6V1C1, ATP6V1C2, ATP6V1D, ATP6V1E1, ATP6V1E2, ATP6V1F, ATP6V1G1, ATP6V1G2, ATP6V1G3, ATP6V1H, LAMTOR1, LAMTOR2, LAMTOR3, LAMTOR4, LAMTOR5, MLST8, MTOR, RHEB, RPTOR, RRAGA, RRAGB, RRAGC, RRAGD, TCIRG1.
ITFG2 is functionally linked, without direction, to [same complex, same reaction] DEPDC5, KICS2, KPTN, MIOS, NPRL2, NPRL3, SEC13, SEH1L, SZT2, WDR24, WDR59.